Kluyveromyces_marxianus-GEM: Fatty acid elongation
Organism: Kluyveromyces marxianus
39 reactions and 5 genes.

- acetyl-CoA + acyl-CoA <=> 3-oxoacyl-CoA + CoA in the mitochondrion. acetyl-CoA[m]+acyl-CoA[m]<=>3-oxoacyl-CoA[m]+coenzyme A[m], encoded by POT1.
- H2O + palmitoyl-CoA => CoA + H+ + palmitate in the mitochondrion. Palmitoyl-CoA hydrolase (EC 3.1.2.2, 3.1.2.22), encoded by TES1.
- acetyl-CoA + myristoyl-CoA <=> 3-oxopalmitoyl-CoA + CoA in the cytoplasm. myristoyl-CoA:acetylCoA C-myristoyltransferase (EC 2.3.1.16, 2.3.1.155), encoded by POT1.
- (S)-3-hydroxypalmitoyl-CoA + NAD <=> 3-oxopalmitoyl-CoA + H+ + NADH in the cytoplasm. (S)-3-Hydroxyhexadecanoyl-CoA:NAD+ oxidoreductase (EC 1.1.1.35, 1.1.1.211), encoded by FOX2 or KLMA_30357.
- acetyl-CoA + myristoyl-CoA <=> 3-oxopalmitoyl-CoA + CoA in the mitochondrion. myristoyl-CoA:acetylCoA C-myristoyltransferase (EC 2.3.1.16, 2.3.1.155), encoded by POT1.
- (S)-3-hydroxypalmitoyl-CoA + NAD <=> 3-oxopalmitoyl-CoA + H+ + NADH in the mitochondrion. (S)-3-Hydroxyhexadecanoyl-CoA:NAD+ oxidoreductase (EC 1.1.1.35, 1.1.1.211), encoded by FOX2 or KLMA_30357.
- (R)-3-hydroxylauroyl-CoA <=> H2O + trans-dodec-2-enoyl-CoA in the cytoplasm. (S)-3-Hydroxydodecanoyl-CoA hydro-lyase (EC 4.2.1.17, 4.2.1.74), encoded by FOX2.
- lauroyl-CoA + NADP(+) <=> H+ + NADPH + trans-dodec-2-enoyl-CoA in the cytoplasm. trans-Dodec-2-enoyl-CoA reductase (EC 1.3.1.8, 1.3.1.38), encoded by ETR1.
- (R)-3-hydroxylauroyl-CoA <=> H2O + trans-dodec-2-enoyl-CoA in the mitochondrion. (S)-3-Hydroxydodecanoyl-CoA hydro-lyase (EC 4.2.1.17, 4.2.1.74), encoded by FOX2.
- lauroyl-CoA + NADP(+) <=> H+ + NADPH + trans-dodec-2-enoyl-CoA in the mitochondrion. trans-Dodec-2-enoyl-CoA reductase (EC 1.3.1.8, 1.3.1.38), encoded by ETR1.
- (S)-3-hydroxypalmitoyl-CoA <=> H2O + hexadec-2-enoyl-CoA in the cytoplasm. (S)-3-Hydroxyhexadecanoyl-CoA hydro-lyase (EC 4.2.1.17, 4.2.1.74), encoded by FOX2.
- NADP(+) + palmitoyl-CoA <=> H+ + hexadec-2-enoyl-CoA + NADPH in the cytoplasm. hexadecanoyl-CoA:NADP+ trans-2-oxidoreductase; (EC 1.3.1.8, 1.3.1.38), encoded by ETR1.
- (S)-3-hydroxypalmitoyl-CoA <=> H2O + hexadec-2-enoyl-CoA in the mitochondrion. (S)-3-Hydroxyhexadecanoyl-CoA hydro-lyase (EC 4.2.1.17, 4.2.1.74), encoded by FOX2.
- NADP(+) + palmitoyl-CoA <=> H+ + hexadec-2-enoyl-CoA + NADPH in the mitochondrion. hexadecanoyl-CoA:NADP+ trans-2-oxidoreductase; (EC 1.3.1.8, 1.3.1.38), encoded by ETR1.
- (S)-3-hydroxytetradecanoyl-CoA + NAD <=> 3-oxotetradecanoyl-CoA + H+ + NADH in the cytoplasm. (S)-3-Hydroxytetradecanoyl-CoA:NAD+ oxidoreductase (EC 1.1.1.35, 1.1.1.211), encoded by FOX2 or KLMA_30357.
- (S)-3-hydroxytetradecanoyl-CoA <=> H2O + trans-tetradec-2-enoyl-CoA in the cytoplasm. (S)-3-Hydroxytetradecanoyl-CoA hydro-lyase (EC 4.2.1.17, 4.2.1.74), encoded by FOX2.
- myristoyl-CoA + NADP(+) <=> H+ + NADPH + trans-tetradec-2-enoyl-CoA in the cytoplasm. trans-Tetradec-2-enoyl-CoA reductase (EC 1.3.1.8, 1.3.1.38), encoded by ETR1.
- (S)-3-hydroxytetradecanoyl-CoA <=> H2O + trans-tetradec-2-enoyl-CoA in the mitochondrion. (S)-3-Hydroxytetradecanoyl-CoA hydro-lyase (EC 4.2.1.17, 4.2.1.74), encoded by FOX2.
- myristoyl-CoA + NADP(+) <=> H+ + NADPH + trans-tetradec-2-enoyl-CoA in the mitochondrion. trans-Tetradec-2-enoyl-CoA reductase (EC 1.3.1.8, 1.3.1.38), encoded by ETR1.
- (R)-3-hydroxylauroyl-CoA + NAD <=> 3-oxolauroyl-CoA + H+ + NADH in the cytoplasm. (S)-3-hydroxydodecanoyl-CoA:NAD+ oxidoreductase (EC 1.1.1.35, 1.1.1.211), encoded by FOX2 or KLMA_30357.
- (R)-3-hydroxylauroyl-CoA + NAD <=> 3-oxolauroyl-CoA + H+ + NADH in the mitochondrion. (S)-3-hydroxydodecanoyl-CoA:NAD+ oxidoreductase (EC 1.1.1.35, 1.1.1.211), encoded by FOX2 or KLMA_30357.
- (R)-3-hydroxydecanoyl-CoA + NAD <=> 3-oxodecanoyl-CoA + H+ + NADH in the cytoplasm. (S)-hydroxydecanoyl-CoA:NAD+ oxidoreductase (EC 1.1.1.35, 1.1.1.211), encoded by FOX2 or KLMA_30357.
- (R)-3-hydroxydecanoyl-CoA + NAD <=> 3-oxodecanoyl-CoA + H+ + NADH in the mitochondrion. (S)-hydroxydecanoyl-CoA:NAD+ oxidoreductase (EC 1.1.1.35, 1.1.1.211), encoded by FOX2 or KLMA_30357.
- (R)-3-hydroxydecanoyl-CoA <=> H2O + trans-dec-2-enoyl-CoA in the cytoplasm. (S)-Hydroxydecanoyl-CoA hydro-lyase (EC 4.2.1.17, 4.2.1.74), encoded by FOX2.
- decanoyl-CoA + NADP(+) <=> H+ + NADPH + trans-dec-2-enoyl-CoA in the cytoplasm. trans-Dec-2-enoyl-CoA reductase (EC 1.3.1.8, 1.3.1.38), encoded by ETR1.
- (R)-3-hydroxydecanoyl-CoA <=> H2O + trans-dec-2-enoyl-CoA in the mitochondrion. (S)-Hydroxydecanoyl-CoA hydro-lyase (EC 4.2.1.17, 4.2.1.74), encoded by FOX2.
- decanoyl-CoA + NADP(+) <=> H+ + NADPH + trans-dec-2-enoyl-CoA in the mitochondrion. trans-Dec-2-enoyl-CoA reductase (EC 1.3.1.8, 1.3.1.38), encoded by ETR1.
- (S)-3-hydroxyoctanoyl-CoA + NAD <=> 3-oxooctanoyl-CoA + H+ + NADH in the cytoplasm. (S)-hydroxyoctanoyl-CoA:NAD+ oxidoreductase (EC 1.1.1.35, 1.1.1.211), encoded by FOX2 or KLMA_30357.
- (S)-3-hydroxyoctanoyl-CoA + NAD <=> 3-oxooctanoyl-CoA + H+ + NADH in the mitochondrion. (S)-hydroxyoctanoyl-CoA:NAD+ oxidoreductase (EC 1.1.1.35, 1.1.1.211), encoded by FOX2 or KLMA_30357.
- (S)-3-hydroxyoctanoyl-CoA <=> H2O + trans-oct-2-enoyl-CoA in the cytoplasm. (S)-Hydroxyoctanoyl-CoA hydro-lyase (EC 4.2.1.17, 4.2.1.74), encoded by FOX2.
- NADP(+) + octanoyl-CoA <=> H+ + NADPH + trans-oct-2-enoyl-CoA in the cytoplasm. trans-Oct-2-enoyl-CoA reductase (EC 1.3.1.8, 1.3.1.38), encoded by ETR1.
- (S)-3-hydroxyoctanoyl-CoA <=> H2O + trans-oct-2-enoyl-CoA in the mitochondrion. (S)-Hydroxyoctanoyl-CoA hydro-lyase (EC 4.2.1.17, 4.2.1.74), encoded by FOX2.
- NADP(+) + octanoyl-CoA <=> H+ + NADPH + trans-oct-2-enoyl-CoA in the mitochondrion. trans-Oct-2-enoyl-CoA reductase (EC 1.3.1.8, 1.3.1.38), encoded by ETR1.
- (S)-hydroxyhexanoyl-CoA + NAD <=> 3-oxohexanoyl-CoA + H+ + NADH in the cytoplasm. (S)-hydroxyhexanoyl-CoA:NAD+ oxidoreductase (EC 1.1.1.35, 1.1.1.211), encoded by FOX2 or KLMA_30357.
- (S)-hydroxyhexanoyl-CoA + NAD <=> 3-oxohexanoyl-CoA + H+ + NADH in the mitochondrion. (S)-hydroxyhexanoyl-CoA:NAD+ oxidoreductase (EC 1.1.1.35, 1.1.1.211), encoded by FOX2 or KLMA_30357.
- (S)-hydroxyhexanoyl-CoA <=> H2O + trans-hex-2-enoyl-CoA in the cytoplasm. (S)-Hydroxyhexanoyl-CoA hydro-lyase (EC 4.2.1.17, 4.2.1.74), encoded by FOX2.
- H+ + NADPH + trans-hex-2-enoyl-CoA <=> hexanoyl-CoA + NADP(+) in the cytoplasm. trans-Hex-2-enoyl-CoA reductase (EC 1.3.1.8, 1.3.1.38), encoded by ETR1.
- (S)-hydroxyhexanoyl-CoA <=> H2O + trans-hex-2-enoyl-CoA in the mitochondrion. (S)-Hydroxyhexanoyl-CoA hydro-lyase (EC 4.2.1.17, 4.2.1.74), encoded by FOX2.
- H+ + NADPH + trans-hex-2-enoyl-CoA <=> hexanoyl-CoA + NADP(+) in the mitochondrion. trans-Hex-2-enoyl-CoA reductase (EC 1.3.1.8, 1.3.1.38), encoded by ETR1.

Genes: POT1, ETR1, TES1, FOX2, KLMA_30357